Relations of Homo sapiens CENPP in Comparative Toxicogenomics Database, through Pathway Commons
Pathway Commons computed the links between genes from records about chemicals. Many just mean that two genes share a chemical or a treatment in the cited papers.

CENPP has its state changed by ABCC1 [PMID 12018890, 23052202, 26598702]; AQP9 [PMID 15336539, 16968895, 19100828, 23563754, 25953102, 26598702]; CSF3 [PMID 22940758, 26598702]; SLC2A1 [PMID 17064664, 26598702].
CENPP is affected by (-)-epigallocatechin 3-gallate [PMID 22079256]; 4,4'-sulfonyldiphenol [PMID 31601247]; Aflatoxin B2 alpha [PMID 30157460]; Arsenic Trioxide [PMID 26598702]; Lactic Acid [PMID 30851411]; N(alpha)-methyl-L-tryptophan [PMID 31054353]; N-Nitrosopyrrolidine [PMID 32234424]; aflatoxin B1 [PMID 19770486, 22100608, 27153756, 30157460]; all-trans-retinoic acid [PMID 20530235, 23724009, 33167477]; benzo[a]pyrene [PMID 19770486, 20064835, 30157460]; benzo[a]pyrene diol epoxide I [PMID 26238291]; benzo[e]pyrene [PMID 30157460]; bisphenol A [PMID 31601247]; butanal [PMID 26079696]; cadmium dichloride [PMID 26472689]; dioxygen [PMID 26516004]; fulvestrant [PMID 31601247]; methapyrilene [PMID 30157460]; potassium chromate [PMID 22079256]; propanal [PMID 26079696]; sunitinib [PMID 31533062].